Triacylglycerol (18:1(9Z)/18:1(11Z)/18:1(9Z)) (cpd30596) in ModelSEED biochemistry

Formed in:
- Oleoyl-CoA + 1,2-Diacyl-sn-glycerol (1-(9Z)-octadecenoyl,2-(11Z)-octadecenoyl, 18:1(9Z)/18:1(11Z)) <=> CoA + Triacylglycerol (18:1(9Z)/18:1(11Z)/18:1(9Z)) (rxn34832)
- 1-Hexadecanoyl-2-(9Z-octadecenoyl)-sn-glycero-3-phosphate + 1,2-Diacyl-sn-glycerol (1-(9Z)-octadecenoyl,2-(11Z)-octadecenoyl, 18:1(9Z)/18:1(11Z)) <=> 1-hexadecanoyl-sn-glycerol 3-phosphate + Triacylglycerol (18:1(9Z)/18:1(11Z)/18:1(9Z)) (rxn35071)
- 1,2-Diacyl-sn-glycerol (1-(9Z)-octadecenoyl,2-(11Z)-octadecenoyl, 18:1(9Z)/18:1(11Z)) + 1-octadecanoyl,2-(9Z)-octadecenoyl-sn-glycerol 3-phosphate <=> 1-octadecanoyl-sn-glycerol 3-phosphate + Triacylglycerol (18:1(9Z)/18:1(11Z)/18:1(9Z)) (rxn35072)
- 1,2-Diacyl-sn-glycerol (1-(9Z)-octadecenoyl,2-(11Z)-octadecenoyl, 18:1(9Z)/18:1(11Z)) + 1-(11Z)-octadecenoyl,2-(9Z)-octadecenoyl-sn-glycerol 3-phosphate <=> 1-octadec-11-enoyl-sn-glycerol 3-phosphate + Triacylglycerol (18:1(9Z)/18:1(11Z)/18:1(9Z)) (rxn35073)
- 1,2-Diacyl-sn-glycerol (1-(9Z)-octadecenoyl,2-(11Z)-octadecenoyl, 18:1(9Z)/18:1(11Z)) + 1,2-di-(9Z)-octadecenoyl-sn-glycerol 3-phosphate <=> 1-octadec-9-enoyl-sn-glycerol 3-phosphate + Triacylglycerol (18:1(9Z)/18:1(11Z)/18:1(9Z)) (rxn35074)
Consumed in:
- H2O + Triacylglycerol (18:1(9Z)/18:1(11Z)/18:1(9Z)) <=> H+ + 1,2-Diacyl-sn-glycerol (1-(9Z)-octadecenoyl,2-(11Z)-octadecenoyl, 18:1(9Z)/18:1(11Z)) + octadecenoate (18:1(9Z)) (rxn35126)